MNXR143059: Exchange reaction for psyllium-glycocholic acid complex

Reaction: Psillium-glycocholic acid complex [side 1] = Psillium-glycocholic acid complex [side 2]
Mass and charge balanced. Transport between compartments.
Compounds:
- Psillium-glycocholic acid complex (MNXM165091; biggM:psylchol)

The same reaction in each source database:
- BiGG EX_psylchol_e (Exchange reaction for psyllium-glycocholic acid complex): Psillium-glycocholic acid complex [model boundary] = Psillium-glycocholic acid complex [extracellular]
